Reaction: H(+) + CoA + glycolithocholate = glycine + lithocholoyl-CoA
Mass and charge balanced.

The same reaction in each source database:
- SABIO-RK: Glycine + Lithocholoyl-CoA = Coenzyme A + Glycolithocholate

Names: bile acid-CoA:amino acid N-acyltransferase
EC numbers: 2.3.1.65 (bile acid-CoA:amino acid N-acyltransferase)
Source identifiers: SABIO-RK 11776
MetaNetX MNXR130786
